Organism: Acaryochloris marina (strain MBIC 11017)

Sub-pathway: L-arginine from L-ornithine and carbamoyl phosphate
Step 2 of 3: Argininosuccinate synthase, gene argG (AM1_4234), UniProt B0CCQ2, EC 6.3.4.5
  L-citrulline + L-aspartate + ATP = 2-(N(omega)-L-arginino)succinate + AMP + diphosphate + H(+) [RHEA:10932]
  Location: Cytoplasm
  Evidence for the pathway: by sequence model
Step 3 of 3: Argininosuccinate lyase, gene argH (AM1_4415), UniProt B0CEZ5, EC 4.3.2.1
  2-(N(omega)-L-arginino)succinate = fumarate + L-arginine [RHEA:24020]
  Location: Cytoplasm
  Evidence for the pathway: by sequence model

Sub-pathway: N(2)-acetyl-L-ornithine from L-glutamate
Step 2 of 4: Acetylglutamate kinase, gene argB (AM1_4108), UniProt B0CAM3, EC 2.7.2.8
  N-acetyl-L-glutamate + ATP = N-acetyl-L-glutamyl 5-phosphate + ADP [RHEA:14629]
  Location: Cytoplasm
  Function: Catalyzes the ATP-dependent phosphorylation of N-acetyl-L-glutamate.
  Evidence for the pathway: by sequence model
Step 3 of 4: N-acetyl-gamma-glutamyl-phosphate reductase, gene argC (AM1_0609), UniProt B0CD68, EC 1.2.1.38
  N-acetyl-L-glutamate 5-semialdehyde + phosphate + NADP(+) = N-acetyl-L-glutamyl 5-phosphate + NADPH + H(+) [RHEA:21588]
  Location: Cytoplasm
  Function: Catalyzes the NADPH-dependent reduction of N-acetyl-5-glutamyl phosphate to yield N-acetyl-L-glutamate 5-semialdehyde.
  Evidence for the pathway: by sequence model

Pathway: L-arginine biosynthesis (amino-acid biosynthesis) in Acaryochloris marina (strain MBIC 11017).
